STAG1 (stromal antigen 1)
Signalling relations curated in SPIKE. Organism: Homo sapiens.

- Member of: SCC3 (family); Cohesin (myotic) (complex); Cohesin (complex); Cohesin Complex (complex)
- Upstream: ATR regulates (effect not stated) STAG1 by phosphorylation. QIN [Mu 2007, PMID 17478428]
- Interacts with: WAPL (Y2H) [PMID 17145710]; PDS5B (IP) [PMID 15855230]; TERF1 (IP) [PMID 17962804]; TINF2 (IP) [PMID 17962804]; PDS5A (IP) [PMID 15855230]; SMC3 (Y2H) [PMID 17145710, 17962804]; BCL2L11 (IP) [PMID 15855230]; RAD21 (Y2H) [PMID 17145710]; SMC1A (Y2H) [PMID 17145710]